Pathway: pyruvate fermentation to lactate
Organism: Sphyraena argentea (Pacific barracuda)

Class: Fermentation

Sub-pathway: (S)-lactate from pyruvate
Step 1 of 1: L-lactate dehydrogenase A chain, gene ldha, UniProt O13276, EC 1.1.1.27
  (S)-lactate + NAD(+) <=> pyruvate + NADH + H(+) [RHEA:23444]
  Location: Cytoplasm
  Function: Interconverts simultaneously and stereospecifically pyruvate and lactate with concomitant interconversion of NADH and NAD(+).
  Evidence for the pathway: by similarity
